fasudil
organism not stated, Comparative Toxicogenomics Database, MeSH C049347

Fasudil results in decreased activity of protein:
- PRKCA (PMID 17222050)
